Text mining of the figure suggests these Homo sapiens genes: GSK3A, PDCD4, NRG1, RICTOR, NDRG1, LCK, MTOR, AR, EGFR, MSH6, GAPDH, KIT, BAX, PTEN, NES

Caption: A) 1205Lu cells were treated with 1 μM vemurafenib overnight. Cells were then treated with or without 10 μg/mL huHER3-8 for 45 minutes followed by treatment with 10 ng/mL NRG1 for 15 minutes or 24 hours, as indicated. Cell lysates were prepared for RPPA analysis. Linear RPPA scores were averaged and normalized to vemurafenib alone samples. Proteins which were regulated 1.5 fold or greater are shown.B) A375 cells were treated as in (A). Proteins regulated 1.5 fold or greater are shown.C) RPPA data generated from vemurafenib-treated 1205Lu cell samples were transformed and analyzed using GSEA. Significantly enriched pathways in the presence of NRG1 were visualized in Cytoscape where pathway node sizes are indicative of NES scores relative to each other, as indicated. Data from samples treated with NRG1 for 15 minutes and 24 hours were averaged together and normalized to vemurafenib alone samples to generate the color labeling of protein nodes shown.D) Significantly enriched pathways in 1205Lu samples treated with vemurafenib, NRG1, and huHER3-8. Pathway analysis was performed as in (C).
Paper: Function-blocking ERBB3 antibody inhibits the adaptive response to RAF inhibitor. Curtis H. Kugel, et al. Cancer Res. ;74(15):4122-4132. PMC4120074, F2
Pathway figure: Function-blocking ERBB3 antibody inhibits the adaptive response to RAF inhibitor
